Pathway figure: Graphical representation of Wnt pathway as described in the KEGG repository ()
Paper: Inferring the functional effect of gene expression changes in signaling pathways. Patricia Sebastián-León, et al. Nucleic Acids Res. 2013 Jul;41(Web Server issue):W213-W217. PMC3692130, F1
Automatic matches of the figure's words to Homo sapiens gene names (unchecked): SENP2, PRKACA, MYC, PORCN, JUN, CER1, DKK1, NLK, DVL1, TBL1X, CACYBP, SIAH1, WIF1, CXXC4, ELL, CTNNBIP1, PPARD, RBX1, FBXW11, TP53, SOX17, NKD1, CTBP1, MMP7, RHOA, FZD10, VANGL2, PLCB1

Caption: Graphical representation of Wnt pathway as described in the KEGG repository (). This pathway has a canonical Wnt/β-catenin cascade and two non-canonical pathways, named Wnt/Planar cell polarity (Wnt/PCP) pathway and Wnt/Ca2+ pathway, which conform the complete Wnt signaling pathway (A). Here, we represent the Wnt pathway in a gene expression microarray experiment in which colorectal cancer patients are compared with control subjects (). In the diagrams, nodes represent proteins and edges represent the type of interactions among them. (A) The results provided by PATHiWAYS in which the stimulus–response circuits with significantly decreased activity in cancer patients with respect to healthy control subjects are highlighted in blue. Solid edges indicate activations and dotted edges indicate inhibitions. (B) Representation, using the cytoscape program, of the individual gene expression activations (in red) or deactivations (in blue) when comparing the cancer samples with respect to the normal control samples. Edges ended in an arrow indicate activations and edges ended in ‘T’ indicate inhibitions. Despite many genes in many circuits increase or decrease their activity (B), only a few circuits are really affected by these changes (A).
